Phosphoribosylformylglycinamidine synthase subunit PurL (gene PURL, UniProt Q4JXF0, HMDBP13458); also called FGAM synthase, Formylglycinamide ribonucleotide amidotransferase subunit II, Glutamine amidotransferase PurL, Phosphoribosylformylglycinamidine synthase subunit II, FGAR amidotransferase II, FGAR-AT II

Organism: Corynebacterium jeikeium K411
EC: 6.3.5.3
Specific function: Part of the phosphoribosylformylglycinamidine synthase complex involved in the purines biosynthetic pathway. Catalyzes the ATP-dependent conversion of formylglycinamide ribonucleotide (FGAR) and glutamine to yield formylglycinamidine ribonucleotide (FGAM) and glutamate. The FGAM synthase complex is composed of three subunits. PurQ produces an ammonia molecule by converting glutamine to glutamate. PurL transfers the ammonia molecule to FGAR to form FGAM in an ATP-dependent manner. PurS interacts with PurQ and PurL and is thought to assist in the transfer of the ammonia molecule from PurQ to PurL.
Domains: AIRS (PF00586), AIRS_C (PF02769), FGAR-AT_linker (PF18072)

Associated metabolites
Acetamidine

Pathways
Biosynthesis of secondary metabolites (map01110); IMP biosynthesis via de novo pathway; Purine metabolism (map00230)

Gene Ontology
Biological process: 'de novo' IMP biosynthetic process
Cellular component: cytoplasm
Molecular function: magnesium ion binding; ATP binding; phosphoribosylformylglycinamidine synthase activity

References
PMID 15968079